Compound: Dihydropinosylvin
KEGG compound C10254

## Properties
Formula: C14H14O2
Exact mass: 214.0994
Mol weight: 214.26

## Classification
Lipids > PK  Polyketides > PK13 Aromatic polyketides > PK1309 Diphenyl ethers, biphenyls, dibenzyls and stilbenes
Phytochemical compounds > Shikimate / acetate-malonate pathway derived compounds > Stilbenoids > Bibenzyls

## Cross-references
CAS: 14531-52-3
PubChem: 12440
ChEBI: 4579
LIPIDMAPS: LMPK13090034
KNApSAcK: C00002878
J-GLOBAL: J813.419G
